GRIK1 (Homo sapiens): relations recorded in Comparative Toxicogenomics Database
Pathway Commons computed the links between genes from records about chemicals. Many just mean that two genes share a chemical or a treatment in the cited papers.

GRIK1 is affected by 2,3,7,8-tetrachlorodibenzodioxine [PMID 21802500]; CGP 52608 [PMID 28238834]; Delta(9)-tetrahydrocannabinol [PMID 29691375]; Lactic Acid [PMID 30851411]; all-trans-retinoic acid [PMID 21934132]; belinostat [PMID 27188386]; benzo[a]pyrene [PMID 21802500, 27901495, 30157460]; benzo[e]pyrene [PMID 30157460]; benzoates; bisphenol A [PMID 31601247]; disodium selenite [PMID 18514395]; fulvestrant [PMID 31601247]; methapyrilene [PMID 30157460]; selenomethylselenocysteine [PMID 18514395]; triclosan [PMID 30510588].
GRIK1 is in a complex with RORA.